1-Methyl-3-isobutylxanthine (part 17 of 34)
Homo sapiens, Comparative Toxicogenomics Database, MeSH D015056

- [INS protein co-treated with Dexamethasone co-treated with 1-Methyl-3-isobutylxanthine co-treated with Indomethacin co-treated with bisphenol A] results in decreased expression of SUPV3L1 mRNA (PMID 28628672)
- [INS protein co-treated with Dexamethasone co-treated with 1-Methyl-3-isobutylxanthine co-treated with Indomethacin co-treated with bisphenol A] results in decreased expression of SYNJ2 mRNA (PMID 28628672)
- [INS protein co-treated with Dexamethasone co-treated with 1-Methyl-3-isobutylxanthine co-treated with Indomethacin co-treated with bisphenol A] results in decreased expression of SYTL2 mRNA (PMID 28628672)
- [INS protein co-treated with Dexamethasone co-treated with 1-Methyl-3-isobutylxanthine co-treated with Indomethacin co-treated with bisphenol A] results in decreased expression of TARBP2 mRNA (PMID 28628672)
- [INS protein co-treated with Dexamethasone co-treated with 1-Methyl-3-isobutylxanthine co-treated with Indomethacin co-treated with bisphenol A] results in decreased expression of TAS2R31 mRNA (PMID 28628672)
- [INS protein co-treated with Dexamethasone co-treated with 1-Methyl-3-isobutylxanthine co-treated with Indomethacin co-treated with bisphenol A] results in decreased expression of TBCD mRNA (PMID 28628672)
- [INS protein co-treated with Dexamethasone co-treated with 1-Methyl-3-isobutylxanthine co-treated with Indomethacin co-treated with bisphenol A] results in decreased expression of TBL1Y mRNA (PMID 28628672)
- [INS protein co-treated with Dexamethasone co-treated with 1-Methyl-3-isobutylxanthine co-treated with Indomethacin co-treated with bisphenol A] results in decreased expression of TBX3 mRNA (PMID 28628672)
- [INS protein co-treated with Dexamethasone co-treated with 1-Methyl-3-isobutylxanthine co-treated with Indomethacin co-treated with bisphenol A] results in decreased expression of TCF25 mRNA (PMID 28628672)
- [INS protein co-treated with Dexamethasone co-treated with 1-Methyl-3-isobutylxanthine co-treated with Indomethacin co-treated with bisphenol A] results in decreased expression of TEAD1 mRNA (PMID 28628672)
- [INS protein co-treated with Dexamethasone co-treated with 1-Methyl-3-isobutylxanthine co-treated with Indomethacin co-treated with bisphenol A] results in decreased expression of TEX10 mRNA (PMID 28628672)
- [INS protein co-treated with Dexamethasone co-treated with 1-Methyl-3-isobutylxanthine co-treated with Indomethacin co-treated with bisphenol A] results in decreased expression of TFPI2 mRNA (PMID 28628672)
- [INS protein co-treated with Dexamethasone co-treated with 1-Methyl-3-isobutylxanthine co-treated with Indomethacin co-treated with bisphenol A] results in decreased expression of TIMP1 mRNA (PMID 28628672)
- [INS protein co-treated with Dexamethasone co-treated with 1-Methyl-3-isobutylxanthine co-treated with Indomethacin co-treated with bisphenol A] results in decreased expression of TMEM217 mRNA (PMID 28628672)
- [INS protein co-treated with Dexamethasone co-treated with 1-Methyl-3-isobutylxanthine co-treated with Indomethacin co-treated with bisphenol A] results in decreased expression of TMTC1 mRNA (PMID 28628672)
- [INS protein co-treated with Dexamethasone co-treated with 1-Methyl-3-isobutylxanthine co-treated with Indomethacin co-treated with bisphenol A] results in decreased expression of TNFRSF11B mRNA (PMID 28628672)
- [INS protein co-treated with Dexamethasone co-treated with 1-Methyl-3-isobutylxanthine co-treated with Indomethacin co-treated with bisphenol A] results in decreased expression of TNFRSF12A mRNA (PMID 28628672)
- [INS protein co-treated with Dexamethasone co-treated with 1-Methyl-3-isobutylxanthine co-treated with Indomethacin co-treated with bisphenol A] results in decreased expression of TNRC6B mRNA (PMID 28628672)
- [INS protein co-treated with Dexamethasone co-treated with 1-Methyl-3-isobutylxanthine co-treated with Indomethacin co-treated with bisphenol A] results in decreased expression of TPCN1 mRNA (PMID 28628672)
- [INS protein co-treated with Dexamethasone co-treated with 1-Methyl-3-isobutylxanthine co-treated with Indomethacin co-treated with bisphenol A] results in decreased expression of TPM3 mRNA (PMID 28628672)
- [INS protein co-treated with Dexamethasone co-treated with 1-Methyl-3-isobutylxanthine co-treated with Indomethacin co-treated with bisphenol A] results in decreased expression of TPM4 mRNA (PMID 28628672)
- [INS protein co-treated with Dexamethasone co-treated with 1-Methyl-3-isobutylxanthine co-treated with Indomethacin co-treated with bisphenol A] results in decreased expression of TPX2 mRNA (PMID 28628672)
- [INS protein co-treated with Dexamethasone co-treated with 1-Methyl-3-isobutylxanthine co-treated with Indomethacin co-treated with bisphenol A] results in decreased expression of TRAM2 mRNA (PMID 28628672)
- [INS protein co-treated with Dexamethasone co-treated with 1-Methyl-3-isobutylxanthine co-treated with Indomethacin co-treated with bisphenol A] results in decreased expression of TRAP1 mRNA (PMID 28628672)
- [INS protein co-treated with Dexamethasone co-treated with 1-Methyl-3-isobutylxanthine co-treated with Indomethacin co-treated with bisphenol A] results in decreased expression of TRAPPC2L mRNA (PMID 28628672)
- [INS protein co-treated with Dexamethasone co-treated with 1-Methyl-3-isobutylxanthine co-treated with Indomethacin co-treated with bisphenol A] results in decreased expression of TRIB1 mRNA (PMID 28628672)
- [INS protein co-treated with Dexamethasone co-treated with 1-Methyl-3-isobutylxanthine co-treated with Indomethacin co-treated with bisphenol A] results in decreased expression of TRIOBP mRNA (PMID 28628672)
- [INS protein co-treated with Dexamethasone co-treated with 1-Methyl-3-isobutylxanthine co-treated with Indomethacin co-treated with bisphenol A] results in decreased expression of TRIO mRNA (PMID 28628672)
- [INS protein co-treated with Dexamethasone co-treated with 1-Methyl-3-isobutylxanthine co-treated with Indomethacin co-treated with bisphenol A] results in decreased expression of TRMT1 mRNA (PMID 28628672)
- [INS protein co-treated with Dexamethasone co-treated with 1-Methyl-3-isobutylxanthine co-treated with Indomethacin co-treated with bisphenol A] results in decreased expression of TRPM7 mRNA (PMID 28628672)
- [INS protein co-treated with Dexamethasone co-treated with 1-Methyl-3-isobutylxanthine co-treated with Indomethacin co-treated with bisphenol A] results in decreased expression of TRPV2 mRNA (PMID 28628672)
- [INS protein co-treated with Dexamethasone co-treated with 1-Methyl-3-isobutylxanthine co-treated with Indomethacin co-treated with bisphenol A] results in decreased expression of TTC14 mRNA (PMID 28628672)
- [INS protein co-treated with Dexamethasone co-treated with 1-Methyl-3-isobutylxanthine co-treated with Indomethacin co-treated with bisphenol A] results in decreased expression of TTC17 mRNA (PMID 28628672)
- [INS protein co-treated with Dexamethasone co-treated with 1-Methyl-3-isobutylxanthine co-treated with Indomethacin co-treated with bisphenol A] results in decreased expression of TTC21A mRNA (PMID 28628672)
- [INS protein co-treated with Dexamethasone co-treated with 1-Methyl-3-isobutylxanthine co-treated with Indomethacin co-treated with bisphenol A] results in decreased expression of TTTY14 mRNA (PMID 28628672)
- [INS protein co-treated with Dexamethasone co-treated with 1-Methyl-3-isobutylxanthine co-treated with Indomethacin co-treated with bisphenol A] results in decreased expression of TUBA1A mRNA (PMID 28628672)
- [INS protein co-treated with Dexamethasone co-treated with 1-Methyl-3-isobutylxanthine co-treated with Indomethacin co-treated with bisphenol A] results in decreased expression of TUBA1B mRNA (PMID 28628672)
- [INS protein co-treated with Dexamethasone co-treated with 1-Methyl-3-isobutylxanthine co-treated with Indomethacin co-treated with bisphenol A] results in decreased expression of TUBA1C mRNA (PMID 28628672)
- [INS protein co-treated with Dexamethasone co-treated with 1-Methyl-3-isobutylxanthine co-treated with Indomethacin co-treated with bisphenol A] results in decreased expression of TUBB2A mRNA (PMID 28628672)
- [INS protein co-treated with Dexamethasone co-treated with 1-Methyl-3-isobutylxanthine co-treated with Indomethacin co-treated with bisphenol A] results in decreased expression of TUBB3 mRNA (PMID 28628672)
- [INS protein co-treated with Dexamethasone co-treated with 1-Methyl-3-isobutylxanthine co-treated with Indomethacin co-treated with bisphenol A] results in decreased expression of TUBB8 mRNA (PMID 28628672)
- [INS protein co-treated with Dexamethasone co-treated with 1-Methyl-3-isobutylxanthine co-treated with Indomethacin co-treated with bisphenol A] results in decreased expression of TUBB mRNA (PMID 28628672)
- [INS protein co-treated with Dexamethasone co-treated with 1-Methyl-3-isobutylxanthine co-treated with Indomethacin co-treated with bisphenol A] results in decreased expression of TUG1 mRNA (PMID 28628672)
- [INS protein co-treated with Dexamethasone co-treated with 1-Methyl-3-isobutylxanthine co-treated with Indomethacin co-treated with bisphenol A] results in decreased expression of TULP4 mRNA (PMID 28628672)
- [INS protein co-treated with Dexamethasone co-treated with 1-Methyl-3-isobutylxanthine co-treated with Indomethacin co-treated with bisphenol A] results in decreased expression of TXN mRNA (PMID 28628672)
- [INS protein co-treated with Dexamethasone co-treated with 1-Methyl-3-isobutylxanthine co-treated with Indomethacin co-treated with bisphenol A] results in decreased expression of UBAP1L mRNA (PMID 28628672)
- [INS protein co-treated with Dexamethasone co-treated with 1-Methyl-3-isobutylxanthine co-treated with Indomethacin co-treated with bisphenol A] results in decreased expression of UBE2NL mRNA (PMID 28628672)
- [INS protein co-treated with Dexamethasone co-treated with 1-Methyl-3-isobutylxanthine co-treated with Indomethacin co-treated with bisphenol A] results in decreased expression of UCK2 mRNA (PMID 28628672)
- [INS protein co-treated with Dexamethasone co-treated with 1-Methyl-3-isobutylxanthine co-treated with Indomethacin co-treated with bisphenol A] results in decreased expression of UPP1 mRNA (PMID 28628672)
- [INS protein co-treated with Dexamethasone co-treated with 1-Methyl-3-isobutylxanthine co-treated with Indomethacin co-treated with bisphenol A] results in decreased expression of URB1 mRNA (PMID 28628672)
- [INS protein co-treated with Dexamethasone co-treated with 1-Methyl-3-isobutylxanthine co-treated with Indomethacin co-treated with bisphenol A] results in decreased expression of USP10 mRNA (PMID 28628672)
- [INS protein co-treated with Dexamethasone co-treated with 1-Methyl-3-isobutylxanthine co-treated with Indomethacin co-treated with bisphenol A] results in decreased expression of USP24 mRNA (PMID 28628672)
- [INS protein co-treated with Dexamethasone co-treated with 1-Methyl-3-isobutylxanthine co-treated with Indomethacin co-treated with bisphenol A] results in decreased expression of USP6 mRNA (PMID 28628672)
- [INS protein co-treated with Dexamethasone co-treated with 1-Methyl-3-isobutylxanthine co-treated with Indomethacin co-treated with bisphenol A] results in decreased expression of UTP20 mRNA (PMID 28628672)
- [INS protein co-treated with Dexamethasone co-treated with 1-Methyl-3-isobutylxanthine co-treated with Indomethacin co-treated with bisphenol A] results in decreased expression of VAC14 mRNA (PMID 28628672)
- [INS protein co-treated with Dexamethasone co-treated with 1-Methyl-3-isobutylxanthine co-treated with Indomethacin co-treated with bisphenol A] results in decreased expression of VASP mRNA (PMID 28628672)
- [INS protein co-treated with Dexamethasone co-treated with 1-Methyl-3-isobutylxanthine co-treated with Indomethacin co-treated with bisphenol A] results in decreased expression of VAT1 mRNA (PMID 28628672)
- [INS protein co-treated with Dexamethasone co-treated with 1-Methyl-3-isobutylxanthine co-treated with Indomethacin co-treated with bisphenol A] results in decreased expression of VCAN mRNA (PMID 28628672)
- [INS protein co-treated with Dexamethasone co-treated with 1-Methyl-3-isobutylxanthine co-treated with Indomethacin co-treated with bisphenol A] results in decreased expression of VDAC2 mRNA (PMID 28628672)
- [INS protein co-treated with Dexamethasone co-treated with 1-Methyl-3-isobutylxanthine co-treated with Indomethacin co-treated with bisphenol A] results in decreased expression of VIM mRNA (PMID 28628672)
- [INS protein co-treated with Dexamethasone co-treated with 1-Methyl-3-isobutylxanthine co-treated with Indomethacin co-treated with bisphenol A] results in decreased expression of VPS41 mRNA (PMID 28628672)
- [INS protein co-treated with Dexamethasone co-treated with 1-Methyl-3-isobutylxanthine co-treated with Indomethacin co-treated with bisphenol A] results in decreased expression of WDFY3 mRNA (PMID 28628672)
- [INS protein co-treated with Dexamethasone co-treated with 1-Methyl-3-isobutylxanthine co-treated with Indomethacin co-treated with bisphenol A] results in decreased expression of WDHD1 mRNA (PMID 28628672)
- [INS protein co-treated with Dexamethasone co-treated with 1-Methyl-3-isobutylxanthine co-treated with Indomethacin co-treated with bisphenol A] results in decreased expression of WDR59 mRNA (PMID 28628672)
- [INS protein co-treated with Dexamethasone co-treated with 1-Methyl-3-isobutylxanthine co-treated with Indomethacin co-treated with bisphenol A] results in decreased expression of WDR74 mRNA (PMID 28628672)
- [INS protein co-treated with Dexamethasone co-treated with 1-Methyl-3-isobutylxanthine co-treated with Indomethacin co-treated with bisphenol A] results in decreased expression of WRAP53 mRNA (PMID 28628672)
- [INS protein co-treated with Dexamethasone co-treated with 1-Methyl-3-isobutylxanthine co-treated with Indomethacin co-treated with bisphenol A] results in decreased expression of XPO6 mRNA (PMID 28628672)
- [INS protein co-treated with Dexamethasone co-treated with 1-Methyl-3-isobutylxanthine co-treated with Indomethacin co-treated with bisphenol A] results in decreased expression of YBX1 mRNA (PMID 28628672)
- [INS protein co-treated with Dexamethasone co-treated with 1-Methyl-3-isobutylxanthine co-treated with Indomethacin co-treated with bisphenol A] results in decreased expression of YBX3 mRNA (PMID 28628672)
- [INS protein co-treated with Dexamethasone co-treated with 1-Methyl-3-isobutylxanthine co-treated with Indomethacin co-treated with bisphenol A] results in decreased expression of YDJC mRNA (PMID 28628672)
- [INS protein co-treated with Dexamethasone co-treated with 1-Methyl-3-isobutylxanthine co-treated with Indomethacin co-treated with bisphenol A] results in decreased expression of ZBTB20 mRNA (PMID 28628672)
- [INS protein co-treated with Dexamethasone co-treated with 1-Methyl-3-isobutylxanthine co-treated with Indomethacin co-treated with bisphenol A] results in decreased expression of ZDHHC21 mRNA (PMID 28628672)
- [INS protein co-treated with Dexamethasone co-treated with 1-Methyl-3-isobutylxanthine co-treated with Indomethacin co-treated with bisphenol A] results in decreased expression of ZFC3H1 mRNA (PMID 28628672)
- [INS protein co-treated with Dexamethasone co-treated with 1-Methyl-3-isobutylxanthine co-treated with Indomethacin co-treated with bisphenol A] results in decreased expression of ZFHX4 mRNA (PMID 28628672)
- [INS protein co-treated with Dexamethasone co-treated with 1-Methyl-3-isobutylxanthine co-treated with Indomethacin co-treated with bisphenol A] results in decreased expression of ZMIZ1 mRNA (PMID 28628672)
- [INS protein co-treated with Dexamethasone co-treated with 1-Methyl-3-isobutylxanthine co-treated with Indomethacin co-treated with bisphenol A] results in decreased expression of ZMYM2 mRNA (PMID 28628672)
- [INS protein co-treated with Dexamethasone co-treated with 1-Methyl-3-isobutylxanthine co-treated with Indomethacin co-treated with bisphenol A] results in decreased expression of ZMYND8 mRNA (PMID 28628672)
- [INS protein co-treated with Dexamethasone co-treated with 1-Methyl-3-isobutylxanthine co-treated with Indomethacin co-treated with bisphenol A] results in decreased expression of ZNF273 mRNA (PMID 28628672)
- [INS protein co-treated with Dexamethasone co-treated with 1-Methyl-3-isobutylxanthine co-treated with Indomethacin co-treated with bisphenol A] results in decreased expression of ZNF324 mRNA (PMID 28628672)
- [INS protein co-treated with Dexamethasone co-treated with 1-Methyl-3-isobutylxanthine co-treated with Indomethacin co-treated with bisphenol A] results in decreased expression of ZNF430 mRNA (PMID 28628672)
- [INS protein co-treated with Dexamethasone co-treated with 1-Methyl-3-isobutylxanthine co-treated with Indomethacin co-treated with bisphenol A] results in decreased expression of ZNF493 mRNA (PMID 28628672)
- [INS protein co-treated with Dexamethasone co-treated with 1-Methyl-3-isobutylxanthine co-treated with Indomethacin co-treated with bisphenol A] results in decreased expression of ZNF562 mRNA (PMID 28628672)
- [INS protein co-treated with Dexamethasone co-treated with 1-Methyl-3-isobutylxanthine co-treated with Indomethacin co-treated with bisphenol A] results in decreased expression of ZNF600 mRNA (PMID 28628672)
- [INS protein co-treated with Dexamethasone co-treated with 1-Methyl-3-isobutylxanthine co-treated with Indomethacin co-treated with bisphenol A] results in decreased expression of ZNF875 mRNA (PMID 28628672)
- [INS protein co-treated with Dexamethasone co-treated with 1-Methyl-3-isobutylxanthine co-treated with Indomethacin co-treated with bisphenol A] results in decreased expression of ZNRF1 mRNA (PMID 28628672)
- [INS protein co-treated with Dexamethasone co-treated with 1-Methyl-3-isobutylxanthine co-treated with Indomethacin co-treated with bisphenol A] results in decreased expression of ZPR1 mRNA (PMID 28628672)
- [INS protein co-treated with Dexamethasone co-treated with 1-Methyl-3-isobutylxanthine co-treated with Indomethacin co-treated with bisphenol A] results in increased expression of INSIG2 mRNA (PMID 28628672)
- [INS protein co-treated with Dexamethasone co-treated with 1-Methyl-3-isobutylxanthine co-treated with Indomethacin co-treated with bisphenol A] results in increased expression of IPO7 mRNA (PMID 28628672)
- [INS protein co-treated with Dexamethasone co-treated with 1-Methyl-3-isobutylxanthine co-treated with Indomethacin co-treated with bisphenol A] results in increased expression of IRF4 mRNA (PMID 28628672)
- [INS protein co-treated with Dexamethasone co-treated with 1-Methyl-3-isobutylxanthine co-treated with Indomethacin co-treated with bisphenol A] results in increased expression of IRF5 mRNA (PMID 28628672)
- [INS protein co-treated with Dexamethasone co-treated with 1-Methyl-3-isobutylxanthine co-treated with Indomethacin co-treated with bisphenol A] results in increased expression of ISCU mRNA (PMID 28628672)
- [INS protein co-treated with Dexamethasone co-treated with 1-Methyl-3-isobutylxanthine co-treated with Indomethacin co-treated with bisphenol A] results in increased expression of ISLR mRNA (PMID 28628672)
- [INS protein co-treated with Dexamethasone co-treated with 1-Methyl-3-isobutylxanthine co-treated with Indomethacin co-treated with bisphenol A] results in increased expression of ITGB2 mRNA (PMID 28628672)
- [INS protein co-treated with Dexamethasone co-treated with 1-Methyl-3-isobutylxanthine co-treated with Indomethacin co-treated with bisphenol A] results in increased expression of ITM2A mRNA (PMID 28628672)
- [INS protein co-treated with Dexamethasone co-treated with 1-Methyl-3-isobutylxanthine co-treated with Indomethacin co-treated with bisphenol A] results in increased expression of JADE1 mRNA (PMID 28628672)
- [INS protein co-treated with Dexamethasone co-treated with 1-Methyl-3-isobutylxanthine co-treated with Indomethacin co-treated with bisphenol A] results in increased expression of JAG1 mRNA (PMID 28628672)
- [INS protein co-treated with Dexamethasone co-treated with 1-Methyl-3-isobutylxanthine co-treated with Indomethacin co-treated with bisphenol A] results in increased expression of JAM3 mRNA (PMID 28628672)
- [INS protein co-treated with Dexamethasone co-treated with 1-Methyl-3-isobutylxanthine co-treated with Indomethacin co-treated with bisphenol A] results in increased expression of JAZF1 mRNA (PMID 28628672)
- [INS protein co-treated with Dexamethasone co-treated with 1-Methyl-3-isobutylxanthine co-treated with Indomethacin co-treated with bisphenol A] results in increased expression of JDP2 mRNA (PMID 28628672)
- [INS protein co-treated with Dexamethasone co-treated with 1-Methyl-3-isobutylxanthine co-treated with Indomethacin co-treated with bisphenol A] results in increased expression of KAT14 mRNA (PMID 28628672)
- [INS protein co-treated with Dexamethasone co-treated with 1-Methyl-3-isobutylxanthine co-treated with Indomethacin co-treated with bisphenol A] results in increased expression of KATNIP mRNA (PMID 28628672)
- [INS protein co-treated with Dexamethasone co-treated with 1-Methyl-3-isobutylxanthine co-treated with Indomethacin co-treated with bisphenol A] results in increased expression of KAZALD1 mRNA (PMID 28628672)
- [INS protein co-treated with Dexamethasone co-treated with 1-Methyl-3-isobutylxanthine co-treated with Indomethacin co-treated with bisphenol A] results in increased expression of KBTBD7 mRNA (PMID 28628672)
- [INS protein co-treated with Dexamethasone co-treated with 1-Methyl-3-isobutylxanthine co-treated with Indomethacin co-treated with bisphenol A] results in increased expression of KCNJ12 mRNA (PMID 28628672)
- [INS protein co-treated with Dexamethasone co-treated with 1-Methyl-3-isobutylxanthine co-treated with Indomethacin co-treated with bisphenol A] results in increased expression of KCTD10 mRNA (PMID 28628672)
- [INS protein co-treated with Dexamethasone co-treated with 1-Methyl-3-isobutylxanthine co-treated with Indomethacin co-treated with bisphenol A] results in increased expression of KIF7 mRNA (PMID 28628672)
- [INS protein co-treated with Dexamethasone co-treated with 1-Methyl-3-isobutylxanthine co-treated with Indomethacin co-treated with bisphenol A] results in increased expression of KLF9 mRNA (PMID 28628672)
- [INS protein co-treated with Dexamethasone co-treated with 1-Methyl-3-isobutylxanthine co-treated with Indomethacin co-treated with bisphenol A] results in increased expression of KLHDC9 mRNA (PMID 28628672)
- [INS protein co-treated with Dexamethasone co-treated with 1-Methyl-3-isobutylxanthine co-treated with Indomethacin co-treated with bisphenol A] results in increased expression of KLHL10 mRNA (PMID 28628672)
- [INS protein co-treated with Dexamethasone co-treated with 1-Methyl-3-isobutylxanthine co-treated with Indomethacin co-treated with bisphenol A] results in increased expression of KLHL29 mRNA (PMID 28628672)
- [INS protein co-treated with Dexamethasone co-treated with 1-Methyl-3-isobutylxanthine co-treated with Indomethacin co-treated with bisphenol A] results in increased expression of KLHL9 mRNA (PMID 28628672)
- [INS protein co-treated with Dexamethasone co-treated with 1-Methyl-3-isobutylxanthine co-treated with Indomethacin co-treated with bisphenol A] results in increased expression of KLRG1 mRNA (PMID 28628672)
- [INS protein co-treated with Dexamethasone co-treated with 1-Methyl-3-isobutylxanthine co-treated with Indomethacin co-treated with bisphenol A] results in increased expression of KPNA5 mRNA (PMID 28628672)
- [INS protein co-treated with Dexamethasone co-treated with 1-Methyl-3-isobutylxanthine co-treated with Indomethacin co-treated with bisphenol A] results in increased expression of KPNA6 mRNA (PMID 28628672)
- [INS protein co-treated with Dexamethasone co-treated with 1-Methyl-3-isobutylxanthine co-treated with Indomethacin co-treated with bisphenol A] results in increased expression of L3MBTL3 mRNA (PMID 28628672)
- [INS protein co-treated with Dexamethasone co-treated with 1-Methyl-3-isobutylxanthine co-treated with Indomethacin co-treated with bisphenol A] results in increased expression of LAMC2 mRNA (PMID 28628672)
- [INS protein co-treated with Dexamethasone co-treated with 1-Methyl-3-isobutylxanthine co-treated with Indomethacin co-treated with bisphenol A] results in increased expression of LARP7 mRNA (PMID 28628672)
- [INS protein co-treated with Dexamethasone co-treated with 1-Methyl-3-isobutylxanthine co-treated with Indomethacin co-treated with bisphenol A] results in increased expression of LBR mRNA (PMID 28628672)
- [INS protein co-treated with Dexamethasone co-treated with 1-Methyl-3-isobutylxanthine co-treated with Indomethacin co-treated with bisphenol A] results in increased expression of LDB2 mRNA (PMID 28628672)
- [INS protein co-treated with Dexamethasone co-treated with 1-Methyl-3-isobutylxanthine co-treated with Indomethacin co-treated with bisphenol A] results in increased expression of LEAP2 mRNA (PMID 28628672)
- [INS protein co-treated with Dexamethasone co-treated with 1-Methyl-3-isobutylxanthine co-treated with Indomethacin co-treated with bisphenol A] results in increased expression of LHFPL2 mRNA (PMID 28628672)
- [INS protein co-treated with Dexamethasone co-treated with 1-Methyl-3-isobutylxanthine co-treated with Indomethacin co-treated with bisphenol A] results in increased expression of LHFPL3 mRNA (PMID 28628672)
- [INS protein co-treated with Dexamethasone co-treated with 1-Methyl-3-isobutylxanthine co-treated with Indomethacin co-treated with bisphenol A] results in increased expression of LHFPL6 mRNA (PMID 28628672)
- [INS protein co-treated with Dexamethasone co-treated with 1-Methyl-3-isobutylxanthine co-treated with Indomethacin co-treated with bisphenol A] results in increased expression of LHPP mRNA (PMID 28628672)
- [INS protein co-treated with Dexamethasone co-treated with 1-Methyl-3-isobutylxanthine co-treated with Indomethacin co-treated with bisphenol A] results in increased expression of LIFR mRNA (PMID 28628672)
- [INS protein co-treated with Dexamethasone co-treated with 1-Methyl-3-isobutylxanthine co-treated with Indomethacin co-treated with bisphenol A] results in increased expression of LINC00339 mRNA (PMID 28628672)
- [INS protein co-treated with Dexamethasone co-treated with 1-Methyl-3-isobutylxanthine co-treated with Indomethacin co-treated with bisphenol A] results in increased expression of LIPC mRNA (PMID 28628672)
- [INS protein co-treated with Dexamethasone co-treated with 1-Methyl-3-isobutylxanthine co-treated with Indomethacin co-treated with bisphenol A] results in increased expression of LOH12CR2 mRNA (PMID 28628672)
- [INS protein co-treated with Dexamethasone co-treated with 1-Methyl-3-isobutylxanthine co-treated with Indomethacin co-treated with bisphenol A] results in increased expression of LPCAT2 mRNA (PMID 28628672)
- [INS protein co-treated with Dexamethasone co-treated with 1-Methyl-3-isobutylxanthine co-treated with Indomethacin co-treated with bisphenol A] results in increased expression of LRPAP1 mRNA (PMID 28628672)
- [INS protein co-treated with Dexamethasone co-treated with 1-Methyl-3-isobutylxanthine co-treated with Indomethacin co-treated with bisphenol A] results in increased expression of LRRC42 mRNA (PMID 28628672)
- [INS protein co-treated with Dexamethasone co-treated with 1-Methyl-3-isobutylxanthine co-treated with Indomethacin co-treated with bisphenol A] results in increased expression of LRRN3 mRNA (PMID 28628672)
- [INS protein co-treated with Dexamethasone co-treated with 1-Methyl-3-isobutylxanthine co-treated with Indomethacin co-treated with bisphenol A] results in increased expression of LSM5 mRNA (PMID 28628672)
- [INS protein co-treated with Dexamethasone co-treated with 1-Methyl-3-isobutylxanthine co-treated with Indomethacin co-treated with bisphenol A] results in increased expression of LUM mRNA (PMID 28628672)
- [INS protein co-treated with Dexamethasone co-treated with 1-Methyl-3-isobutylxanthine co-treated with Indomethacin co-treated with bisphenol A] results in increased expression of LYRM7 mRNA (PMID 28628672)
- [INS protein co-treated with Dexamethasone co-treated with 1-Methyl-3-isobutylxanthine co-treated with Indomethacin co-treated with bisphenol A] results in increased expression of LZIC mRNA (PMID 28628672)
- [INS protein co-treated with Dexamethasone co-treated with 1-Methyl-3-isobutylxanthine co-treated with Indomethacin co-treated with bisphenol A] results in increased expression of LZTS2 mRNA (PMID 28628672)
- [INS protein co-treated with Dexamethasone co-treated with 1-Methyl-3-isobutylxanthine co-treated with Indomethacin co-treated with bisphenol A] results in increased expression of MAF1 mRNA (PMID 28628672)
- [INS protein co-treated with Dexamethasone co-treated with 1-Methyl-3-isobutylxanthine co-treated with Indomethacin co-treated with bisphenol A] results in increased expression of MAGEH1 mRNA (PMID 28628672)
- [INS protein co-treated with Dexamethasone co-treated with 1-Methyl-3-isobutylxanthine co-treated with Indomethacin co-treated with bisphenol A] results in increased expression of MAGT1 mRNA (PMID 28628672)
- [INS protein co-treated with Dexamethasone co-treated with 1-Methyl-3-isobutylxanthine co-treated with Indomethacin co-treated with bisphenol A] results in increased expression of MALL mRNA (PMID 28628672)
- [INS protein co-treated with Dexamethasone co-treated with 1-Methyl-3-isobutylxanthine co-treated with Indomethacin co-treated with bisphenol A] results in increased expression of MAN1A2 mRNA (PMID 28628672)
- [INS protein co-treated with Dexamethasone co-treated with 1-Methyl-3-isobutylxanthine co-treated with Indomethacin co-treated with bisphenol A] results in increased expression of MAN2A2 mRNA (PMID 28628672)
